One subsystem of OptFlux repository model iOG654, a genome-scale metabolic model of Natronomonas pharaonis: 6 reactions.
The model file names no subsystems; reactions are grouped by the subsystem or pathway that their identifiers have in BiGG, VMH, KEGG or MetaCyc, so a group may be only a fragment of its pathway.

- 1,4-Dihydroxy-2-naphthoate + all-trans-Octaprenyl diphosphate -> 2-Demethylmenaquinone + Pyrophosphate + CO2 + 2 H+ in the intracellular. 2.5.1.-, no gene assigned.
- 2-Demethylmenaquinone + S-Adenosyl-L-methionine -> Menaquinone + S-Adenosyl-L-homocysteine + H+ in the intracellular. 2.1.1.-, no gene assigned.
- 2-Succinyl-6-hydroxy-2,4-cyclohexadiene-1-carboxylate -> 2-Succinylbenzoate + H2O in the intracellular. 4.2.1.-, no gene assigned.
- ATP + 2-Succinylbenzoate + CoA -> AMP + Pyrophosphate + 2-Succinylbenzoyl-CoA + H+ in the intracellular. O-Succinylbenzoate:CoA ligase (AMP-forming), no gene assigned.
- L-Tyrosine + 2-Oxoglutarate <-> 3-(4-Hydroxyphenyl)pyruvate + L-Glutamate in the intracellular. L-Tyrosine:2-oxoglutarate aminotransferase, no gene assigned.
- Chorismate <-> Isochorismate in the intracellular. Chorismate hydroxymutase, no gene assigned.

Subsystem: Ubiquinone and other terpenoid-quinone biosynthesis